Reaction: 15-cis-4,4'-diapophytoene = all-trans-4,4'-diaponeurosporene
Not balanced or not checked.
Compounds:
- 15-cis-4,4'-diapophytoene (MNXM728147; chebi:62738), C30H48, charge 0, SMILES CC(C)=CCC/C(C)=C/CC/C(C)=C/C=C\C=C(/C)CC/C=C(\C)CCC=C(C)C
- all-trans-4,4'-diaponeurosporene (MNXM729587; chebi:62743), C30H42, charge 0, SMILES CC(C)=C/C=C/C(C)=C/C=C/C(C)=C/C=C/C=C(C)/C=C/C=C(\C)CCC=C(C)C

The same reaction in each source database:
- ModelSEED: Dehydrosqualene = 6 H+ + 4,4'-Diaponeurosporene

Names: 4,4'-diapophytoene:FAD oxidoreductase; R07653; 4,4'-diapophytoene desaturase (4,4'-diapolycopene-forming)
EC numbers: 1.3.8.2 (4,4'-diapophytoene desaturase (4,4'-diapolycopene-forming))
Source identifiers: ModelSEED rxn07468
MetaNetX MNXR135616
